Kinetic measurements of one enzymatic reaction
Homo sapiens: pyruvate kinase (EC 2.7.1.40).
  forward direction; pH 7.5, 37 °C; Vmax/Km(Cidofovir monophosphate) 6e-05 l g^-1 s^-1, Km(Cidofovir monophosphate) 0.0058 ± 0.00089 M, Vmax 3.5e-07 ± 3.333e-08 mol s^-1 g^-1, concentration(Phosphoenolpyruvate) 0.005 M

Reaction: Phosphoenolpyruvate + Cidofovir monophosphate <-> Pyruvate + Cidofovir diphosphate (SABIO-RK)